Relations between molecules in a Homo sapiens pathway from Biofactoid.
Pathway Commons derived these pairs by rule from the database's reactions. Any PMIDs belong to those reactions, and may not test the pair.

- PRRG1 changes the state of ROBO1.

Genes (2): PRRG1, ROBO1

Pathway: PRRG4 promotes breast cancer metastasis through the recruitment of NEDD4 and downregulation of Robo1.